Reaction: H+ + Methyl viologen <-> H+ + Methyl viologen (SABIO-RK)

Bordetella pertussis: enzyme. Source: Functional analysis of novel multidrug transporters from human pathogens (PMID 11574548).
  - Methyl viologen + H+ => H+ + Methyl viologen
  - Methyl viologen + H+ => Methyl viologen + H+; inhibited by Tetraphenylphosphonium
Escherichia coli: enzyme, emrE (P23895). Source: An essential glutamyl residue in EmrE, a multidrug antiporter from Escherichia coli (PMID 10681497).
  - H+ + Methyl viologen => H+ + Methyl viologen
  - Methyl viologen + H+ => Methyl viologen + H+; inhibited by Dicyclohexylcarbodiimide; IC50(Dicyclohexylcarbodiimide) 2.5e-05 M, concentration(Methyl viologen) 1.86e-05 M, concentration(Enzyme) 1.5 mg/ml
  - Methyl viologen + H+ => H+ + Methyl viologen; inhibited by Dicyclohexylcarbodiimide
  - H+ + Methyl viologen => H+ + Methyl viologen; inhibited by Dicyclohexylcarbodiimide
Escherichia coli: enzyme, emrE (P23895). Source: Functional analysis of novel multidrug transporters from human pathogens (PMID 11574548).
  - Methyl viologen + H+ => H+ + Methyl viologen
  - H+ + Methyl viologen => H+ + Methyl viologen; inhibited by Tetraphenylphosphonium
Escherichia coli: enzyme, emrE (P23895). Source: EmrE, an Escherichia coli 12-kDa Multidrug Transporter, Exchanges Toxic Cations and H+ and Is Soluble in Organic Solvents (PMID 7896833).
  - H+ + Methyl viologen => Methyl viologen + H+; rate law Michaelis-Menten; recombinant; pH 8; Km(Methyl viologen) 0.000247 M, Vmax 2.62e-05 mol s^-1 g^-1, concentration(Methyl viologen) 2e-05 to 0.0002 M
  - H+ + Methyl viologen => H+ + Methyl viologen; inhibited by Tetraphenylphosphonium; concentration(Tetraphenylphosphonium) 0 to 0.0001 M, IC50(Tetraphenylphosphonium) 8e-09 M
  - Methyl viologen + H+ => Methyl viologen + H+; inhibited by Ethidium bromide; concentration(Ethidium bromide)  to 0.0001 M, IC50(Ethidium bromide) 2.5e-06 M
  - H+ + Methyl viologen => Methyl viologen + H+; inhibited by Acriflavine; concentration(Acriflavine)  to 0.0001 M, IC50(Acriflavine) 8e-06 M
  - H+ + Methyl viologen => H+ + Methyl viologen; inhibited by Tetracycline; concentration(Tetracycline)  to 0.0001 M, IC50(Tetracycline) 2.5e-05 M
  - H+ + Methyl viologen => H+ + Methyl viologen; inhibited by Reserpine; IC50(Reserpine) 2.5e-05 M, concentration(Reserpine)  to 0.0001 M
  - Methyl viologen + H+ => Methyl viologen + H+; inhibited by 1-Methyl-4-phenylpyridinium; concentration(1-Methyl-4-phenylpyridinium)  to 0.0001 M, IC50(1-Methyl-4-phenylpyridinium) 3e-05 M
Mycobacterium tuberculosis: enzyme, mmr (P9WGF1). Source: Functional analysis of novel multidrug transporters from human pathogens (PMID 11574548).
  - Methyl viologen + H+ => H+ + Methyl viologen
  - Methyl viologen + H+ => H+ + Methyl viologen; inhibited by Tetraphenylphosphonium
Pseudomonas aeruginosa: enzyme, PA4990 (Q9HUH5). Source: Functional analysis of novel multidrug transporters from human pathogens (PMID 11574548).
  - H+ + Methyl viologen => H+ + Methyl viologen
  - Methyl viologen + H+ => Methyl viologen + H+; inhibited by Tetraphenylphosphonium